MNXR113665: (1'S)-averantin:NADP+ oxidoreductase

Reaction: norsolorinic acid (MNXM12482) + H(+) (MNXM1) + NADPH (MNXM738702) = NADP(+) (MNXM5) + (1'S)-averantin (MNXM8323)
Mass and charge balanced.
Compounds:
- norsolorinic acid (MNXM12482; chebi:71533), C20H17O7, charge -1, SMILES CCCCCC(=O)C1=C(O)C=C2C(=O)C3=C(C(=O)C2=C1O)C(O)=CC([O-])=C3
- H(+) (MNXM1; mnx:PROTON), H, charge 1, SMILES [H+]
- NADPH (MNXM738702; chebi:57783), C21H26N7O17P3, charge -4, SMILES NC(=O)C1=CN([C@@H]2O[C@H](COP(=O)([O-])OP(=O)([O-])OC[C@H]3O[C@@H](N4C=NC5=C4N=CN=C5N)[C@H](OP(=O)([O-])[O-])[C@@H]3O)[C@@H](O)[C@H]2O)C=CC1
- NADP(+) (MNXM5; chebi:58349), C21H25N7O17P3, charge -3, SMILES NC(=O)C1=CC=C[N+]([C@@H]2O[C@H](COP(=O)([O-])OP(=O)([O-])OC[C@H]3O[C@@H](N4C=NC5=C4N=CN=C5N)[C@H](OP(=O)([O-])[O-])[C@@H]3O)[C@@H](O)[C@H]2O)=C1
- (1'S)-averantin (MNXM8323; chebi:77899), C20H19O7, charge -1, SMILES CCCCC[C@H](O)C1=C(O)C=C2C(=O)C3=C(C(=O)C2=C1O)C(O)=CC([O-])=C3
EC numbers: 1.1.1.349 (norsolorinic acid ketoreductase)

The same reaction in each source database:
- KEGG R10309 ((1'S)-averantin:NADP+ oxidoreductase): (1'S)-Averantin + NADP+ <=> Norsolorinic acid + NADPH + H+
- MetaCyc RXN-9480: (1'S)-averantin + NADP+ <=> norsolorinate + NADPH + H+
- Rhea 35447: (1'S)-averantin + NADP(+) = norsolorinic acid + NADPH + H(+)
- ModelSEED rxn37421 (RXN-9480.c.metaexp.NADP_NADPH; (1'S)-averantin:NADP+ oxidoreductase): NADPH + H+ + hexanoyl-1,3,6,8-tetrahydroxy-anthraquinone = NADP + (1'S)-averantin
